C5-Branched dibasic acid metabolism (pathway)

ModelSEED model template for human. Each reaction is followed by the functional roles that bring it into a model.

L-threo-3-Methylaspartate <=> L-Glutamate (rxn00195; conditional)
2-Oxoglutarate + L-threo-3-Methylaspartate <=> L-Glutamate + Methyloxaloacetate (rxn02976; gapfilling)
CO2 + 2-Oxobutyrate <=> H+ + Methyloxaloacetate (rxn00736; conditional)
S-Citramalate <=> Pyruvate + Acetate (rxn00234; conditional)
Acetyl-CoA + S-Citramalate <=> Acetate + L-Citramalyl-CoA (rxn02257; conditional)
L-Citramalyl-CoA <=> H2O + Itaconyl-CoA (rxn01805; conditional)
ATP + CoA + Itaconate <=> ADP + Phosphate + Itaconyl-CoA (rxn01731; conditional)
Succinyl-CoA + Itaconate <=> Succinate + Itaconyl-CoA (rxn01734; conditional)
CoA + H+ + 2-Hydroxyglutarate <=> H2O + Glyoxalate + Propionyl-CoA (rxn00680; conditional)
H2O + Glyoxalate + Propionyl-CoA => CoA + H+ + (R)-2-Hydroxyglutarate (rxn15092; gapfilling)
H+ + cis-Aconitate <=> CO2 + Itaconate (rxn01605; conditional)
Succinyl-CoA + S-Citramalate <=> Succinate + L-Citramalyl-CoA (rxn02258; conditional)
S-Citramalate <=> H2O + Mesaconate (rxn02622; conditional)
  requires: (S)-2-methylmalate dehydratase (EC 4.2.1.34)
H2O + Mesaconate <=> L-threo-3-Methylmalate (rxn02623; gapfilling)
CoA + H+ + Mesaconate <=> H2O + Mesaconyl-CoA (rxn02624; gapfilling)
L-threo-3-Methylaspartate <=> NH3 + Mesaconate (rxn02625; conditional)
H2O + Citraconate <=> D-threo-3-Methylmalate (rxn02750; gapfilling)
ATP + NH3 + 4-Methylene-L-glutamate <=> PPi + AMP + H+ + 4-Methylene-L-glutamine (rxn01956; conditional)
H2O + 4-Methylene-L-glutamine <=> NH3 + 4-Methylene-L-glutamate (rxn01957; conditional)
H2O + Glyoxalate + Propionyl-CoA => CoA + H+ + (S)-2-Hydroxyglutarate (rxn15093; gapfilling)